alpha-D-Glc-(1->3)-[L-alpha-D-Hep-(1->7)]-4-O-PO3(2-)-L-alpha-D-Hep-(1->3)-4-O-PO3(2-)-L-alpha-D-Hep-(1->5)-[alpha-Kdo-(2->4)]-alpha-Kdo-(2->6)-lipid A (cpd40120) in ModelSEED biochemistry

formula C137H240N2O68P4, charge -10; SMILES CCCCCCCCCCCCCC(=O)O[C@H](CCCCCCCCCCC)CC(=O)O[C@@H]1[C@@H](NC(=O)C[C@@H](CCCCCCCCCCC)OC(=O)CCCCCCCCCCC)[C@H](OC[C@H]2O[C@H](OP(=O)([O-])[O-])[C@H](NC(=O)C[C@H](O)CCCCCCCCCCC)[C@@H](OC(=O)C[C@H](O)CCCCCCCCCCC)[C@@H]2O)O[C@H](CO[C@]2(C(=O)[O-])C[C@@H](O[C@]3(C(=O)[O-])C[C@@H](O)[C@@H](O)[C@@H]([C@H](O)CO)O3)[C@@H](O[C@H]3O[C@H]([C@@H](O)CO)[C@@H](OP(=O)([O-])[O-])[C@H](O[C@H]4O[C@H]([C@@H](O)CO[C@H]5O[C@H]([C@@H](O)CO)[C@@H](O)[C@H](O)[C@@H]5O)[C@@H](OP(=O)([O-])[O-])[C@H](O[C@H]5O[C@H](CO)[C@@H](O)[C@H](O)[C@H]5O)[C@@H]4O)[C@@H]3O)[C@@H]([C@H](O)CO)O2)[C@H]1OP(=O)([O-])[O-]; InChIKey PGWHDOSYAOIVFB-QKGFAXFKSA-D

Synonyms: glucosyl-heptosyl3-KDO2-lipid A-bisphosphate(10-)

ChEBI 62000

Formed in:
- ATP + alpha-D-Glc-(1->3)-[L-alpha-D-Hep-(1->7)]-L-alpha-D-Hep-(1->3)-4-O-PO3(2-)-L-alpha-D-Hep-(1->5)-[alpha-Kdo-(2->4)]-alpha-Kdo-(2->6)-lipid A => ADP + H+ + alpha-D-Glc-(1->3)-[L-alpha-D-Hep-(1->7)]-4-O-PO3(2-)-L-alpha-D-Hep-(1->3)-4-O-PO3(2-)-L-alpha-D-Hep-(1->5)-[alpha-Kdo-(2->4)]-alpha-Kdo-(2->6)-lipid A (rxn49919)
Consumed in:
- UDP-D-galactopyranose + alpha-D-Glc-(1->3)-[L-alpha-D-Hep-(1->7)]-4-O-PO3(2-)-L-alpha-D-Hep-(1->3)-4-O-PO3(2-)-L-alpha-D-Hep-(1->5)-[alpha-Kdo-(2->4)]-alpha-Kdo-(2->6)-lipid A => UDP + H+ + alpha-D-Gal-(1->6)-alpha-D-Glc-(1->3)-[L-alpha-D-Hep-(1->7)]-4-O-PO3(2-)-L-alpha-D-Hep-(1->3)-4-O-PO3(2-)-L-alpha-D-Hep-(1->5)-[alpha-Kdo-(2->4)]-alpha-Kdo-(2->6)-lipid A (rxn49920)